An enzyme

[Reaction]
- S-adenosyl-L-methionine + a 7-hydroxyisoflavone = S-adenosyl-L-homocysteine + a 7-methoxyisoflavone

[Reactions in KEGG]
- Genistein + S-Adenosyl-L-methionine <=> Prunetin + S-Adenosyl-L-homocysteine (R06794)
- S-Adenosyl-L-methionine + 7-Hydroxyisoflavone <=> S-Adenosyl-L-homocysteine + 7-Methoxyisoflavone (R07375)
- Daidzein + S-Adenosyl-L-methionine <=> Isoformononetin + S-Adenosyl-L-homocysteine (R07724)

[Substrates]
- S-adenosyl-L-methionine; 7-hydroxyisoflavone

[Products]
- S-adenosyl-L-homocysteine; 7-methoxyisoflavone

[Pathways]
- Isoflavonoid biosynthesis (map00943)
- Biosynthesis of secondary metabolites (map01110)

Name of this enzyme: isoflavone 7-O-methyltransferase
EC 2.1.1.150
Class: Transferases > Transferring one-carbon groups > Methyltransferases
Systematic name: S-adenosyl-L-methionine:hydroxyisoflavone 7-O-methyltransferase

[Comment]
- The enzyme from alfalfa can methylate daidzein, genistein and 6,7,4'-trihydroxyisoflavone but not flavones or flavanones.

[Orthologs]
- isoflavone-7-O-methyltransferase (K13262)

[History]
- EC 2.1.1.150 created 2003

[References]
- Edwards R and Dixon RA. Isoflavone O-methyltransferase activities in elicitor-treated cell suspension cultures of Medicago sativa. Phytochemistry 30:2597-2606 (1991)
- He XZ and Dixon RA. Genetic manipulation of isoflavone 7-O-methyltransferase enhances biosynthesis of 4'-O-methylated isoflavonoid phytoalexins and disease resistance in alfalfa. Plant Cell 12:1689-702 (2000) PMID:11006341
- He XZ and Dixon RA. Affinity chromatography, substrate/product specificity, and amino acid sequence analysis of an isoflavone O-methyltransferase from alfalfa (Medicago sativa L.). Arch Biochem Biophys 336:121-9 (1996) PMID:8951042
- He XZ et al. Stress responses in alfalfa (Medicago sativa L). XXII. cDNA cloning and characterization of an elicitor-inducible isoflavone 7-O-methyltransferase. Plant Mol Biol 36:43-54 (1998) PMID:9484461
- Liu CJ and Dixon RA. Elicitor-induced association of isoflavone O-methyltransferase with endomembranes prevents the formation and 7-O-methylation of daidzein during isoflavonoid phytoalexin biosynthesis. Plant Cell 13:2643-58 (2001) PMID:11752378
- Zubieta C et al. Structures of two natural product methyltransferases reveal the basis for substrate specificity in plant O-methyltransferases. Nat Struct Biol 8:271-9 (2001) PMID:11224575
